AMP biosynthesis via salvage pathway in Campylobacter jejuni subsp. doylei (strain ATCC BAA-1458 / RM4099 / 269.97)

Class: Purine metabolism

Sub-pathway: AMP from ADP
Step 1 of 1: Adenylate kinase, gene adk (JJD26997_1360), UniProt A7H4H3, EC 2.7.4.3
  AMP + ATP = 2 ADP [RHEA:12973]
  Location: Cytoplasm
  Function: Catalyzes the reversible transfer of the terminal phosphate group between ATP and AMP. Plays an important role in cellular energy homeostasis and in adenine nucleotide metabolism.
  Evidence for the pathway: by sequence model

Sub-pathway: AMP from adenine
Step 1 of 1: Adenine phosphoribosyltransferase, gene apt (JJD26997_0887), UniProt A7H3C4, EC 2.4.2.7
  AMP + diphosphate = 5-phospho-alpha-D-ribose 1-diphosphate + adenine [RHEA:16609]
  Location: Cytoplasm
  Function: Catalyzes a salvage reaction resulting in the formation of AMP, that is energically less costly than de novo synthesis.
  Evidence for the pathway: by sequence model
